# RXFP2
Organism: Homo sapiens
Protein name: Relaxin receptor 2

Ligands in cell-cell communication lists:
1. INSL3 (Insulin-like 3): listed by Baccin 2019 (via LIANA), CellChatDB (via LIANA), CellChatDB v2, CellPhoneDB (via LIANA), CellPhoneDB v5, CellTalkDB, Cellinker (via LIANA), ConnectomeDB2025, EMBRACE (via LIANA), Guide to Pharmacology (via LIANA), HPMR (via LIANA), LIANA consensus, LRdb, NicheNet v1, NicheNet v2, OmniPath ligrecextra, Pavlicev 2017, Qiao 2014, Ramilowski 2015, connectomeDB2020, iTALK; RLN signalling; secreted signaling; KEGG: hsa04080; Signaling by Insulin-like precursor; ligand-receptor; secreted ligand; literature supported; stimulation; PMID 12114498, 15649866, 20560146, 16411781, 25761609, 22973049, 18434306
2. RLN3 (Relaxin-3): listed by Baccin 2019 (via LIANA), CellChatDB (via LIANA), CellChatDB v2, CellPhoneDB (via LIANA), CellPhoneDB v5, CellTalkDB, Cellinker (via LIANA), ConnectomeDB2025, Guide to Pharmacology (via LIANA), LIANA consensus, LRdb, NicheNet v1, NicheNet v2, OmniPath ligrecextra, Pavlicev 2017, Ramilowski 2015, connectomeDB2020, iTALK; RLN signalling; secreted signaling; KEGG: hsa04080; Signaling by Relaxin; ligand-receptor; secreted ligand; literature supported; stimulation; PMID 16411781
3. RLN1 (Prorelaxin H1): listed by CellChatDB (via LIANA), CellChatDB v2, CellPhoneDB (via LIANA), CellPhoneDB v5, CellTalkDB, Cellinker (via LIANA), Guide to Pharmacology (via LIANA), LIANA consensus, LRdb, NeuronChatDB, NicheNet v1, NicheNet v2, OmniPath ligrecextra, Pavlicev 2017, Ramilowski 2015, connectomeDB2020, iTALK; RLN signalling; secreted signaling; KEGG: hsa04080; Signaling by Relaxin; ligand-receptor; Neuropeptide; secreted ligand; literature supported; stimulation; PMID 11809971, 16411781
4. RLN2 (Prorelaxin H2): listed by CellPhoneDB (via LIANA), CellPhoneDB v5, CellTalkDB, Cellinker (via LIANA), ConnectomeDB2025, Guide to Pharmacology (via LIANA), LIANA consensus, LRdb, NicheNet v1, NicheNet v2, OmniPath ligrecextra, Pavlicev 2017, Qiao 2014, Ramilowski 2015, connectomeDB2020, iTALK; Signaling by Relaxin; ligand-receptor; secreted ligand; literature supported; stimulation; PMID 11809971, 15649866, 12506116, 16411781, 28607406, 22973049, 18434306
5. INSL5 (Insulin-like peptide INSL5): listed by CellChatDB (via LIANA), CellChatDB v2, LIANA consensus, OmniPath ligrecextra; RLN signalling; secreted signaling; KEGG: hsa04080; stimulation
6. RLF (Zinc finger protein Rlf): listed by Baccin 2019 (via LIANA), EMBRACE (via LIANA)
7. 24-Epibrassinolide: listed by MetaLinksDB; metabolite binding; score 360
8. ADCYAP1 (Pituitary adenylate cyclase-activating polypeptide): listed by NicheNet v1; predicted
9. ADM (Pro-adrenomedullin): listed by NicheNet v1; predicted
10. ADM2 (Protein ADM2): listed by NicheNet v1; predicted
11. ADP: listed by MetaLinksDB; metabolite binding; score 360
12. AVP (Vasopressin-neurophysin 2-copeptin): listed by NicheNet v1; predicted
13. Adenosine triphosphate: listed by MetaLinksDB; metabolite binding; score 939
14. CALCA (Calcitonin gene-related peptide 1): listed by NicheNet v1; predicted
15. CALCB (Calcitonin gene-related peptide 2): listed by NicheNet v1; predicted
16. CGA (Glycoprotein hormones alpha chain): listed by NicheNet v1; predicted
17. CRH (Corticotropin-releasing hormone): listed by NicheNet v1; predicted
18. Calcium: listed by MetaLinksDB; metabolite binding; score 800
19. FSHB (Follitropin subunit beta): listed by NicheNet v1; predicted
20. GCG (Pro-glucagon): listed by NicheNet v1; predicted
21. GHRH (Somatoliberin): listed by NicheNet v1; predicted
22. GIP (Gastric inhibitory polypeptide): listed by NicheNet v1; predicted
23. Glycerol: listed by MetaLinksDB; metabolite binding; score 224
24. IAPP (Islet amyloid polypeptide): listed by NicheNet v1; predicted
25. L-Fucose: listed by MetaLinksDB; metabolite binding; score 345
26. LHB (Lutropin subunit beta): listed by NicheNet v1; predicted
27. NPS (Neuropeptide S): listed by NicheNet v1; predicted
28. PG(16:0/18:0): listed by MetaLinksDB; metabolite binding; score 370
29. POMC (Pro-opiomelanocortin): listed by NicheNet v1; predicted
30. PTH (Parathyroid hormone): listed by NicheNet v1; predicted
31. PTH2 (Tuberoinfundibular peptide of 39 residues): listed by NicheNet v1; predicted
32. PTHLH (Parathyroid hormone-related protein): listed by NicheNet v1; predicted
33. Polyethylene glycol: listed by MetaLinksDB; metabolite binding; score 413
34. SCT (Secretin): listed by NicheNet v1; predicted
35. Sodium: listed by MetaLinksDB; metabolite binding; score 286
36. TSHB (Thyrotropin subunit beta): listed by NicheNet v1; predicted
37. VIP (VIP peptides): listed by NicheNet v1; predicted